# acetyl-coenzyme A synthetase acetate-CoA ligase (acsB, PA4733)

Organism: Pseudomonas aeruginosa PAO1
Location: Cytoplasmic
General function: metabolic process, carbon utilization, propionate metabolic process, cellular catabolic process, acetyl-CoA biosynthetic process from acetate
Specific function: isoleucine-tRNA ligase activity, acetate-CoA ligase activity, AMP binding, catalytic activity

## Reactions
acetate + ATP + coenzyme A => acetyl-CoA + AMP + diphosphate

## Gene Ontology
Function: isoleucine-tRNA ligase activity; acetate-CoA ligase activity; AMP binding; catalytic activity
Process: metabolic process; carbon utilization; propionate metabolic process; cellular catabolic process; acetyl-CoA biosynthetic process from acetate